Text mining of the figure suggests these Homo sapiens genes: FGFR1, CBL, UBE2D3

Caption: Model to explain the role of UBE2D3 phosphorylation in the differentiation of PrE. The model shows the proposed effect of phosphorylation of UBE2D3-S138 by Aurora B on signaling through the FGFR1 RTK. The dashed box delineates pathways that have been shown in this study to be directly affected by UBE2D3 phosphorylation. Activation of FGFR1 by binding of FGF to the receptor triggers a feedback mechanism through monoubiquitination of FGFR1 by the CBL E3 ligase (), using UBE2D3 as an ubiquitin donor. Monoubiquitination promotes lysosomal localization and degradation of FGFR1 following internalization of the activated receptor (). Phosphorylation of UBE2D3-S138 by Aurora B downregulates UBE2D3 levels, reducing CBL activity. This in turn reduces lysosomal degradation of FGFR1, thereby enhancing FGFR1 signaling and promoting PrE differentiation. Signaling through FGFR1 activates the RAS/MEK/ERK pathway leading to increased levels of phosphorylated ERK in the nucleus. Activation of the ERK pathway has been shown to increase Aurora B expression in melanoma cells (). This suggests a potential positive feedback mechanism, whereby ligand-mediated activation of FGFR1 would increase Aurora B levels through activation of the ERK pathway. This would, in turn, suppress CBL activity by reducing the level of UBE2D3, further increasing the level of FGFR1. Reduced CBL activity would also increase the level of PDGFRα, which has been shown to promote survival and proliferation of PrE ().
Paper: Evolution of an Amniote-Specific Mechanism for Modulating Ubiquitin Signaling via Phosphoregulation of the E2 Enzyme UBE2D3. Monica Roman-Trufero, et al. Mol Biol Evol. 2020 Jul;37(7):1986-2001. PMC7306689, F7
Pathway figure: Evolution of an Amniote-Specific Mechanism for Modulating Ubiquitin Signaling via Phosphoregulation of the E2 Enzyme UBE2D3
